# Globoside FucGalGb3Cer (d18:1(4E))

SwissLipids class SLM:000758233.
Synonyms: alpha-L-Fuc-(1->2)-alpha-D-Gal-(1->3)-alpha-D-Gal-(1->4)-beta-D-Gal-(1->4)-beta-D-Glc-(1<->1')-N-acylsphingosine
Parent class: Globoside FucGalGb3Cer
Formula: C49H86NO27R
SMILES: [C@@H]1([C@@H]([C@H]([C@@H]([C@H](O1)CO)O[C@H]2[C@@H]([C@H]([C@H]([C@H](O2)CO)O[C@@H]3[C@@H]([C@H]([C@H]([C@H](O3)CO)O)O[C@@H]4[C@@H]([C@H]([C@H]([C@H](O4)CO)O)O)O[C@H]5[C@H]([C@@H]([C@@H]([C@@H](O5)C)O)O)O)O)O)O)O)O)OC[C@@H]([C@@H](/C=C/CCCCCCCCCCCCC)O)NC(=O)*
ChEBI: CHEBI:140832
Lipid structures in the class: 85